MNXR101315: M4B phosphoethanolaminyl transferase, endoplasmic reticulum

Reaction: Diglyceride (MNXM162267) + Mannosyl-3-(phosphoethanolaminyl-mannosyl)-glucosaminyl-acylphosphatidylinositol (M4A) (MNXM163845) = Phosphatidylethanolamine (MNXM162287) + ({[(mannosyl),(phosphoethanolaminyl)]-dimannosyl},{phosphoethanolaminyl})-mannosyl-glucosaminyl-acylphosphatidylinositol (M4B) (MNXM163071)
Not balanced or not checked.
Compounds:
- Diglyceride (MNXM162267; biggM:dag_cho)
- Mannosyl-3-(phosphoethanolaminyl-mannosyl)-glucosaminyl-acylphosphatidylinositol (M4A) (MNXM163845; biggM:m_em_3gacpail)
- Phosphatidylethanolamine (MNXM162287; biggM:pe_cho), C7H12NO8P*2, charge 0, SMILES [*]C(=O)OCC(COP(=O)(O)OCCN)OC([*])=O
- ({[(mannosyl),(phosphoethanolaminyl)]-dimannosyl},{phosphoethanolaminyl})-mannosyl-glucosaminyl-acylphosphatidylinositol (M4B) (MNXM163071; biggM:mem2emgacpail_cho)

The same reaction in each source database:
- BiGG M4BET2er_cho (M4B phosphoethanolaminyl transferase, endoplasmic reticulum): Diglyceride + Mannosyl-3-(phosphoethanolaminyl-mannosyl)-glucosaminyl-acylphosphatidylinositol (M4A)) = ({[(mannosyl),(phosphoethanolaminyl)]-dimannosyl},{phosphoethanolaminyl})-mannosyl-glucosaminyl-acylphosphatidylinositol (M4B) + Phosphatidylethanolamine
